Butylated Hydroxytoluene
Meleagris gallopavo, Comparative Toxicogenomics Database, MeSH D002084

Butylated Hydroxytoluene results in decreased activity of protein:
- CYP1A1, CYP1A2 (PMID 18177683)

Butylated Hydroxytoluene affects the activity of protein:
- CYP3A4 (PMID 18177683)
